Assessing the Role of Nrf2/GPX4-Mediated Oxidative Stress in Arsenic-Induced Liver Damage and the Potential Application Value of Rosa roxburghii Tratt [Rosaceae]
Assessing the Role of Nrf2/GPX4-Mediated Oxidative Stress in Arsenic-Induced Liver Damage and the Potential Application Value of Rosa roxburghii Tratt [Rosaceae]. Yuyan Xu, et al. Oxid Med Cell Longev. 2022;2022:9865606. PMC9073550, F5

Assessing the role of Nrf2/GPX4-mediated oxidative stress in arsenic-induced liver damage and the potential application value of RRT. Our study provides some limited evidence that arsenite can activate Nrf2/GPX4 signaling pathway to induce oxidative stress, which in turn promotes arsenic-induced liver damage in MIHA cells. The second major finding was that Kaji-ichigoside F1 may be a potential bioactive compound of RRT, which can inhibit Nrf2/GPX4 signaling pathway to reduce oxidative stress, thereby alleviates arsenic-induced liver damage.
